Pathway figure: Signaling pathways associated with GDT cell cytotoxicity and cytokine production
Paper: Vav1-phospholipase C-γ1 (Vav1-PLC-γ1) Pathway Initiated by T Cell Antigen Receptor (TCRγδ) Activation Is Required to Overcome Inhibition by Ubiquitin Ligase Cbl-b during γδT Cell Cytotoxicity. Shanshan Yin, et al. J Biol Chem. 2013 Sep 13;288(37):26448-26462. PMC3772191, F9

Caption: Schematic diagram of the signaling pathways associated with γδT cell cytotoxicity and cytokine production. The phosphorylation of Vav1 and PLC-γ1 is essential to lytic granule polarization and cytokine release during γδT cell-mediated cytotoxicity, whereas the phosphorylation of Erk is only associated with cytokine release. Cbl-b has an inhibitory effect on Vav1-dependent γδT cell activation signals, and PKC-θ plays a critical role in the activation of γδT cell cytotoxicity by regulating the balance of phosphorylation of Vav1 and Cbl-b. DAG, diacylglycerol; IP3, 1,4,5-trisphosphate.
